Reaction: cholest-5-ene-3beta,26-diol,[NADPH---hemoprotein reductase]:oxygen oxidoreductase (7alpha-hydroxylating)
KEGG reaction R07372

Equation
Cholest-5-ene-3beta,26-diol + [Reduced NADPH---hemoprotein reductase] + Oxygen <=> 7alpha,27-Dihydroxycholesterol + [Oxidized NADPH---hemoprotein reductase] + H2O

Compounds
H2O (C00001, H2O)
Oxygen (C00007, O2)
[Reduced NADPH---hemoprotein reductase] (C03024)
[Oxidized NADPH---hemoprotein reductase] (C03161)
7alpha,27-Dihydroxycholesterol (C06341, C27H46O3)
Cholest-5-ene-3beta,26-diol (C15610, C27H46O2)

Substrate-product pairs
7alpha,27-Dihydroxycholesterol / Cholest-5-ene-3beta,26-diol (RC00524)

Pathways
Primary bile acid biosynthesis (map00120)

Enzymes
cholesterol 7alpha-monooxygenase (EC 1.14.14.23)
25/26-hydroxycholesterol 7alpha-hydroxylase (EC 1.14.14.29)
Transferred to (EC 1.14.13.17)
Transferred to (EC 1.14.13.60)
Transferred to 1.14.14.29 (EC 1.14.13.100)

Orthologs
cholesterol 7alpha-monooxygenase (CYP7A1, K00489): human CYP7A1
25/26-hydroxycholesterol 7alpha-hydroxylase (CYP7B, K07430): human CYP7B1

Cross-references
RHEA: 19044
